Pathway figure: Metabolic reprogramming consequences of sepsis: adaptations and contradictions
Paper: Metabolic reprogramming consequences of sepsis: adaptations and contradictions. Jingjing Liu, et al. Cell Mol Life Sci. 2022;79(8):456. PMC9336160, F1
Candidate Homo sapiens genes, from OCR of the figure and alias matching: HK2, IL18, IL6, TNF, TLR4, IFNA16, IL4, IL10, IL13, KCNA5, KIF2A, KLK2, HOOK2, FOSL1, LDHA, LDHB, LDHC, DECR1, ATP8A2, H1-0, H1-1, H1-2, H1-3, H1-4, H1-5, H1-6, H1-7, H1-8, H1-10, H2AB1, H2AJ, H2AZ2, H2AX, MACROH2A1, MACROH2A2, H2AZ1, H2AC1, H2AC6, H2AC7, H2AC12, H2AC14, H2AC21, H2AC20, H2AC25, H2BC1, H2BC3, H2BC5, H2BC9, H2BC11, H2BC12, H2BC13, H2BC14, H2BC15, H2BC17, H2BC18, H2BC19P, H2BC20P, H2BC21, H2BC26, H2BC12L, H2BW2, H2BW1, H3-4, H3-5, H4C7, IFNA1

Caption: The crosstalk between metabolic reprogramming and immune cells activities. Immune cells rely mainly on OXPHOS for ATP production in the resting state. During sepsis, activated immune cells rely on increased glycolysis for ATP and various biosynthetic materials, such as Ru-5-P, DHAP, and G-3-P, to promote immune cell differentiation and proliferation. Macrophages differentiate into M1-type macrophages that promote inflammation and anti-inflammatory macrophages are differentiated into M2. T cells differentiate into pro-inflammatory effector T cells and anti-inflammatory regulatory T cells. Pro-inflammatory cells secrete large amounts of inflammatory factors (IL-6, IL-1β, and TNF-α) causing a host inflammatory response, at which time the balance between OXPHOS and glycolysis can still be maintained. However, when glycolysis is further enhanced, the balance is upset and lactate suppresses pro-inflammatory response and promotes anti-inflammatory response through various mechanisms, ultimately resulting in immunosuppression. GLUT1 glucose transporter protein 1, PFKFB3 fructose-2,6-bisphosphatase 3, HK2 hexokinase 2, PKM2 pyruvate kinase M2, LDH lactate dehydrogenase, DHAP dihydroxyacetone phosphate, G-3-P glyceraldehyde 3-phosphate, 3-P-G 3-phosphoglycerate, Glu-6-P glucose 6-phosphate, Fru-1,6-P 1,6-Fructose diphosphate, PPP pentose phosphate pathway, MCT4 monocarboxylate transporter 4, M0 Macrophage, Th1,Th2 effector T cells, Tregs regulatory T cells, ARG1 arginase 1, MGL1 Macrophage galactose-type lectin 1
